The scheme for target of 4-O-Methylhonokiol on the TGFB pathway
4-O-Methylhonokiol Protects HaCaT Cells from TGF-β1-Induced Cell Cycle Arrest by Regulating Canonical and Non-Canonical Pathways of TGF-β Signaling. Sang-Cheol Kim, et al. Biomol Ther (Seoul). 2017 Jul;25(4):417-426. PMC5499621, F10

The scheme for target of 4-O-Methylhonokiol on the TGF-β pathway.

Candidate Homo sapiens genes, from OCR of the figure and alias matching: SMAD2, SMAD3, SMAD4, SP1, NOX4
